Organism: Stenotrophomonas maltophilia (strain R551-3)

Member: Elongation factor P, gene efp (Smal_2742), UniProt B4SQB1
  Location: Cytoplasm
  Function: Involved in peptide bond synthesis. Alleviates ribosome stalling that occurs when 3 or more consecutive Pro residues or the sequence PPG is present in a protein, possibly by augmenting the peptidyl transferase activity of the ribosome. Modification of Lys-34 is required for alleviation.
  Evidence for the pathway: by sequence model
Member: Elongation factor protein EfpL, gene efpL (Smal_1798), UniProt B4SHS5
  Location: Cytoplasm
  Function: Involved in peptide bond synthesis. Alleviates ribosome stalling at di-proline-containing sequences; in rare cases stalled nascent peptides lacking di-Pro can also be rescued.
  Evidence for the pathway: by sequence model

Pathway: polypeptide chain elongation (protein biosynthesis) in Stenotrophomonas maltophilia (strain R551-3).
